Overview of adenosine monophosphate (AMP)-activated protein kinase (AMPK) activation and the biological consequences
Reciprocal Association between the Apical Junctional Complex and AMPK: A Promising Therapeutic Target for Epithelial/Endothelial Barrier Function?. Kazuto Tsukita, et al. Int J Mol Sci. 2019 Dec;20(23):6012. PMC6928779, F2

Overview of adenosine monophosphate (AMP)-activated protein kinase (AMPK) activation and the biological consequences. Activation of AMPK is determined by the balance of (1) AMP/adenosine triphosphate (ATP) ratio, (2) upstream kinase activity, and (3) upstream phosphatase activity. Once activated, AMPK activates catabolic pathways such as glycolysis, beta-oxidation of fatty acids, and autophagy, as well as suppresses anabolic pathway such as gluconeogenesis and lipid/protein synthesis to increase ATP levels. LKB1, liver kinase B1; STRAD, ste-20 related adaptor; MO25, mouse protein 25; CaMKKβ, CaMKK Ca2+/calmodulin-dependent protein kinase kinase β; PP2A, protein phosphatase 2A; PP2C, protein phosphatase 2C; KD, kinase domain; AID, auto-inhibitory domain; CTD, C-terminal domain; CBM, carbohydrate-binding module; Myr, myristoylation; CBS, cystathionine beta synthase.
